# proQ-prc

Organism: Escherichia coli K-12 MG1655
Source: RegulonDB 14.5
Location: 1912768-1915534, reverse strand
Promoter sequences: the transcription start is the capital letter

Genes in order:
1. proQ (b1831): RNA chaperone ProQ
2. prc (b1830): tail-specific protease

Transcription units:
- proQ, prc. Weak evidence.
